hypothetical protein (PA3473)

Organism: Pseudomonas aeruginosa PAO1
Location: Cytoplasmic Membrane
General function: transport
Specific function: transporter activity